Organism: Homo sapiens

Complexes listed under this subunit:
1. PDCD6IP, [this subunit] [PDB; PDB:3c3o]
2. [this subunit] x4, PTPN23 x4 [PDB; PDB:5mk1]

Subunit: CHMP4A